1-Alkyl-2-acetyl-sn-glycerol (cpd12400) in ModelSEED biochemistry

formula C5H9O4R, charge 0, mass 134.0; SMILES *OC[C@H](CO)OC(C)=O

Synonyms: 1-O-alkyl-2-acetyl-sn-glycerol; 1-O-Alkyl-2-acetyl-sn-glycerol; 1-alkyl-2-acetyl-sn-glycerols; 2-Acetyl-1-alkyl-sn-glycerol; a 1-O-alkyl-2-acetyl-sn-glycerol; a 1-alkyl-2-acetyl-sn-glycerol

KEGG C03820; MetaCyc 1-O-ALKYL-2-ACETYL-SN-GLYCEROL; ChEBI 16291

Formed in:
- H2O + 2-Acetyl-1-alkyl-sn-glycero-3-phosphate <=> Phosphate + 1-Alkyl-2-acetyl-sn-glycerol (rxn06385, EC 3.1.3.59)
- H2O + 1-Alkyl-2-acetyl-sn-glycero-3-phosphates <=> Phosphate + 1-Alkyl-2-acetyl-sn-glycerol (rxn19136, EC 3.1.3.59)
- H2O + 1-O-alkyl-2-acetyl-sn-glycerol 3-phosphate <=> Phosphate + 1-Alkyl-2-acetyl-sn-glycerol (rxn49196)
- H2O + 2-Acetyl-1-alkyl-sn-glycero-3-phosphocholine <=> H+ + Phosphocholine + 1-Alkyl-2-acetyl-sn-glycerol (rxn55454)
Consumed in:
- H2O + 1-Alkyl-2-acetyl-sn-glycerol <=> Acetate + H+ + 1-Alkyl-sn-glycerol (rxn06567, EC 3.1.1.71)
- CDPcholine + 1-Alkyl-2-acetyl-sn-glycerol <=> CMP + H+ + 2-Acetyl-1-alkyl-sn-glycero-3-phosphocholine (rxn06652, EC 2.7.8.2)
- Acyl-CoA + 1-Alkyl-2-acetyl-sn-glycerol <=> CoA + 1-O-Alkyl-2-acetyl-3-acyl-sn-glycerol (rxn06666, EC 2.3.1.125)
- 1-Alkyl-2-acetyl-sn-glycerol + ACYL-COA <=> CoA + 1-O-ALKYL-2-ACETYL-3-ACYL-SN-GLYCEROL (rxn17453, EC 2.3.1.125)
- 1-Alkyl-2-acetyl-sn-glycerol + an acyl-CoA <=> CoA + 1-O-Alkyl-2-acetyl-3-acyl-sn-glycerol (rxn49447)
- 1-Alkyl-2-acetyl-sn-glycerol + a 1,2-diacyl-sn-glycero-3-phosphocholine <=> 1-O-Alkyl-2-acetyl-3-acyl-sn-glycerol + a monoacyl-sn-glycero-3-phosphocholine (rxn51922)